Pathway figure: Summary of the regulated pathways during DCs-T
Paper: The First Contact of Human Dendritic Cells With Trypanosoma cruzi Reveals Response to Virus as an Unexplored Central Pathway. Natalia Gil-Jaramillo, et al. Front Immunol. 2021;12:638020. PMC8062726, F7
Automatic matches of the figure's words to Homo sapiens gene names (unchecked): NFATC1, RCN1, BDKRB2, KNG1, GNA11, PLCB2, GNAI1, FZD10, DVL1, TNF, IL12A, TLR3, TICAM1, IRF1, TLR9, TLR1, TLR7, TLR2, IRF5, CD36, RBCK1, CD40, NOD2, RIPK2, CD80, SRC, SYK, TRIM25, IFNB1, TANK, IFNA1, MAVS, TRAF3, IKBKE, IFNE, ISG15, IRF7, TRADD, IFNK, FADD, DHX33, RIPK1, OAS1, RNASEL, CXCL9, IL10, IFNG, IFNGR1, NOS2, CXCL11, CYBA, TXN2, GSDMD, CXCL10, HLA-F, NAMPT, CYBB, TXNIP, PML, STING1, OAS3, CASP1, GBP4, BST2, IL18, GBP2, OAS2, AIM2, PYDC5, IL33, GBP3, CARD16, RSAD2, TP53BP1, RACK1, ADAR, PTOS2, STAT1, JAK1, IRF9, TYK2, STAT2, ZNF730, IL6ST, JAK2, STAT3, MX1, OASL, EIF2S1, IFIT1

Caption: Summary of the regulated pathways during DCs-T. cruzi first contact. A view of the gene expression patterns was generated using the transcriptome data and the enriched KEGG pathways as input for BioNSi in Cytoscape v.3.8.0. The KEGG pathways (named in gray) are displayed according to the transcriptome Log2 Fold change scale (blue: up-regulated genes, red: down-regulated genes) and cellular localization.
